Curated chemical-gene interactions, Comparative Toxicogenomics Database
Organism: Mus musculus

Effects on cell and tissue processes:
- Quercetin affects the reaction [[sodium arsenate affects metabolic process] which affects the abundance of the compound], in Intestines (PMID 37797956)
- [sodium arsenate affects metabolic process] which affects the abundance of the compound, in Intestines (PMID 37797956)

Compound: orotidine (MeSH C008714)
